Target: IFI35
Organism: Homo sapiens
Identifier: P80217
Protein name: Interferon-induced 35 kDa protein

Regulation collected from pathway and interaction resources:
AR (Androgen receptor) regulates transcription of IFI35 [DoRothEA-reviews, DoRothEA confidence A; PMID 17721441]
IRF2 (Interferon regulatory factor 2) induces transcription of IFI35 [ExTRI, NTNU.Curated; PMID 23226549]
STAT1 (Signal transducer and activator of transcription 1-alpha/beta) induces transcription of IFI35 [ARACNe-GTEx, DoRothEA-A, ORegAnno, PAZAR, DoRothEA confidence A; PMID 22951020]
Binding partners, no direction known: BATF [HPRD, InnateDB, Lit-BM-17; PMID 8954125]; CYTH3 [HINT, HuRI; PMID 33961781]; NMI [BioGRID, HINT, HPRD, HuRI, IntAct; PMID 25085622, 10950963, 33961781, 32296183]

Intercellular roles and location: ecm, extracellular, intracellular, secreted